Curated chemical-gene interactions, Comparative Toxicogenomics Database (part 4 of 5)
Organism: Homo sapiens

- [the compound co-treated with 1-Methyl-3-isobutylxanthine] inhibits the reaction [Adenosine Triphosphate analog results in increased apoptotic process], in Cervix Uteri, Epidermis, Cell Line, Tumor (PMID 15459114)
- [the compound co-treated with 1-Methyl-3-isobutylxanthine] results in increased apoptotic process, in Synovial Membrane, Cells, Cultured (PMID 20131233)
- [the compound co-treated with Theophylline] affects the reaction [Butyric Acid results in increased apoptotic process], in U937 Cells (PMID 9344607)
- [the compound co-treated with Theophylline] inhibits the reaction [Cadmium Chloride results in increased apoptotic process], in U937 Cells (PMID 9344607, 9454737)
- [the compound co-treated with Theophylline] inhibits the reaction [Camptothecin results in increased apoptotic process], in U937 Cells (PMID 9454737)
- [the compound co-treated with Theophylline] inhibits the reaction [Etoposide results in increased apoptotic process], in U937 Cells (PMID 9454737)
- the compound promotes the reaction [Clodronic Acid results in increased apoptotic process], in Thyroid Gland, Cell Line, Tumor (PMID 19448140)
- the compound promotes the reaction [Erlotinib Hydrochloride results in increased apoptotic process], in Pancreas, Cell Line, Tumor (PMID 30983542)
- the compound results in decreased apoptotic process, in Pancreas, Cell Line, Tumor (PMID 30983542)
- the compound results in increased apoptotic process, in Granulosa Cells, Cell Line, Transformed (PMID 11756569)
- the compound results in increased apoptotic process, in Aorta, Myocytes, Smooth Muscle (PMID 10642304)
- the compound results in increased apoptotic process, in B-Lymphocytes, Cell Line, Tumor (PMID 7585986)
- Dexamethasone inhibits the reaction [the compound results in increased apoptotic process], in Granulosa Cells, Cell Line, Transformed (PMID 11756569)
- KT 5720 inhibits the reaction [[the compound co-treated with 1-Methyl-3-isobutylxanthine] results in increased apoptotic process], in Synovial Membrane, Cells, Cultured (PMID 20131233)
- [TNFSF10 protein co-treated with the compound] results in increased apoptotic process, in Hepatocytes, Cell Line, Tumor (PMID 19261616)
- Acetylcysteine inhibits the reaction [[the compound affects cellular response to X-ray] which results in increased autophagy], in Blood, Cell Line, Tumor (PMID 38042493)
- Acetylcysteine inhibits the reaction [the compound results in increased autophagy], in Blood, Cell Line, Tumor (PMID 38042493)
- [the compound affects cellular response to X-ray] which results in increased autophagy, in Blood, Cell Line, Tumor (PMID 38042493)
- the compound results in increased autophagy, in Blood, Cell Line, Tumor (PMID 38042493)
- the compound inhibits the reaction [Celecoxib results in increased calcium-mediated signaling], in Osteoblasts (PMID 15006548)
- 3-(2-hydroxy-4-(1,1-dimethylheptyl)phenyl)-4-(3-hydroxypropyl)cyclohexanol inhibits the reaction [the compound results in increased cAMP biosynthetic process], in CHO Cells (PMID 26052038)
- [3-(2-hydroxy-4-(1,1-dimethylheptyl)phenyl)-4-(3-hydroxypropyl)cyclohexanol results in increased activity of CNR1 protein] inhibits the reaction [the compound results in increased cAMP biosynthetic process], in CHO Cells (PMID 29549157)
- [3-(2-hydroxy-4-(1,1-dimethylheptyl)phenyl)-4-(3-hydroxypropyl)cyclohexanol results in increased activity of CNR1 protein] inhibits the reaction [[the compound results in increased cAMP biosynthetic process] which results in increased abundance of Cyclic AMP], in CHO Cells (PMID 29549157)
- [5F-CUMYL-PICA results in increased activity of CNR1 protein] inhibits the reaction [the compound results in increased cAMP biosynthetic process], in CHO Cells (PMID 29549157)
- [5F-CUMYL-PICA results in increased activity of CNR1 protein] inhibits the reaction [[the compound results in increased cAMP biosynthetic process] which results in increased abundance of Cyclic AMP], in CHO Cells (PMID 29549157)
- 6-methyl-3-(2-nitro-1-(thiophen-2-yl)propyl)-2-phenyl-1H-indole inhibits the reaction [the compound results in increased cAMP biosynthetic process], in CHO Cells (PMID 26052038)
- [AM 6527 results in increased activity of CNR1 protein] inhibits the reaction [the compound results in increased cAMP biosynthetic process], in CHO Cells (PMID 29549157)
- [AM 6527 results in increased activity of CNR1 protein] inhibits the reaction [[the compound results in increased cAMP biosynthetic process] which results in increased abundance of Cyclic AMP], in CHO Cells (PMID 29549157)
- anandamide inhibits the reaction [the compound results in increased cAMP biosynthetic process], in CHO Cells (PMID 26052038)
- [the compound co-treated with TNF protein] results in increased cAMP biosynthetic process, in Human Umbilical Vein Endothelial Cells (PMID 24145604)
- the compound results in increased cAMP biosynthetic process, in Adrenal Cortex, Cell Line, Tumor (PMID 25871633)
- the compound results in increased cAMP biosynthetic process, in Lung, Cell Line (PMID 24705868)
- the compound results in increased cAMP biosynthetic process, in Cell Line, Tumor (PMID 23608241)
- the compound results in increased cAMP biosynthetic process, in Neural Stem Cells, Cell Line, Tumor (PMID 20943775)
- the compound results in increased cAMP biosynthetic process, in Epidermis, Melanocytes, Cells, Cultured (PMID 27226631, 28601556)
- the compound results in increased cAMP biosynthetic process, in CHO Cells (PMID 26052038)
- the compound results in increased cAMP biosynthetic process, in Trophoblasts, Cell Line, Transformed (PMID 29802914)
- the compound results in increased cAMP biosynthetic process, in Adrenal Cortex (PMID 35987080)
- [the compound results in increased cAMP biosynthetic process] which results in increased abundance of Cyclic AMP, in Neural Stem Cells, Cell Line, Tumor (PMID 20943775)
- [Dronabinol results in increased activity of CNR1 protein] inhibits the reaction [the compound results in increased cAMP biosynthetic process], in CHO Cells (PMID 29549157)
- [Dronabinol results in increased activity of CNR1 protein] inhibits the reaction [[the compound results in increased cAMP biosynthetic process] which results in increased abundance of Cyclic AMP], in CHO Cells (PMID 29549157)
- Ethanol inhibits the reaction [the compound results in increased cAMP biosynthetic process], in Trophoblasts, Cell Line, Transformed (PMID 29802914)
- fluorene-9-bisphenol inhibits the reaction [the compound results in increased cAMP biosynthetic process], in Adrenal Cortex (PMID 35987080)
- [Methadone co-treated with Morphine] affects the reaction [the compound results in increased cAMP biosynthetic process], in Cell Line, Tumor (PMID 23608241)
- [methyl 2-(1-(4-fluorobenzyl)-1H-indazole-3-carboxamido)-3-methylbutanoate analog results in increased activity of CNR1 protein] inhibits the reaction [the compound results in increased cAMP biosynthetic process], in CHO Cells (PMID 29549157)
- [methyl 2-(1-(4-fluorobenzyl)-1H-indazole-3-carboxamido)-3-methylbutanoate analog results in increased activity of CNR1 protein] inhibits the reaction [[the compound results in increased cAMP biosynthetic process] which results in increased abundance of Cyclic AMP], in CHO Cells (PMID 29549157)
- [methyl 2-(1-(4-fluorobenzyl)-1H-indazole-3-carboxamido)-3-methylbutanoate results in increased activity of CNR1 protein] inhibits the reaction [the compound results in increased cAMP biosynthetic process], in CHO Cells (PMID 29549157)
- [methyl 2-(1-(4-fluorobenzyl)-1H-indazole-3-carboxamido)-3-methylbutanoate results in increased activity of CNR1 protein] inhibits the reaction [[the compound results in increased cAMP biosynthetic process] which results in increased abundance of Cyclic AMP], in CHO Cells (PMID 29549157)
- mitragynine affects the reaction [the compound results in increased cAMP biosynthetic process], in Cell Line, Tumor (PMID 23608241)
- [mitragynine co-treated with Morphine] affects the reaction [the compound results in increased cAMP biosynthetic process], in Cell Line, Tumor (PMID 23608241)
- Morphine affects the reaction [the compound results in increased cAMP biosynthetic process], in Cell Line, Tumor (PMID 23608241)
- [N-1-naphthalenyl-1-pentyl-1H-indazole-3-carboxamide results in increased activity of CNR1 protein] inhibits the reaction [the compound results in increased cAMP biosynthetic process], in CHO Cells (PMID 29549157)
- [N-1-naphthalenyl-1-pentyl-1H-indazole-3-carboxamide results in increased activity of CNR1 protein] inhibits the reaction [[the compound results in increased cAMP biosynthetic process] which results in increased abundance of Cyclic AMP], in CHO Cells (PMID 29549157)
- [Naloxone co-treated with Morphine] affects the reaction [the compound results in increased cAMP biosynthetic process], in Cell Line, Tumor (PMID 23608241)
- 1-pentyl-3-(1-naphthoyl)indole affects the reaction [[[CNR1 protein affects the susceptibility to the compound] which affects cAMP metabolic process] which affects the abundance of Cyclic AMP], in CHO Cells (PMID 27527584)
- 1-pentyl-3-(1-naphthoyl)indole affects the reaction [[[CNR2 protein affects the susceptibility to the compound] which affects cAMP metabolic process] which affects the abundance of Cyclic AMP], in CHO Cells (PMID 27527584)
- 3-(1,1-dimethyl-heptyl)-1-hydroxy-9-methoxy-benzo(c)chromen-6-one inhibits the reaction [[[CNR2 protein affects the susceptibility to the compound] which affects cAMP metabolic process] which results in increased abundance of Cyclic AMP], in HEK293 Cells (PMID 30504240)
- 3-(2-hydroxy-4-(1,1-dimethylheptyl)phenyl)-4-(3-hydroxypropyl)cyclohexanol inhibits the reaction [[[CNR2 protein affects the susceptibility to the compound] which affects cAMP metabolic process] which results in increased abundance of Cyclic AMP], in HEK293 Cells (PMID 30504240)
- 3-(2-hydroxy-4-(1,1-dimethylheptyl)phenyl)-4-(3-hydroxypropyl)cyclohexanol inhibits the reaction [[the compound affects cAMP metabolic process] which results in increased abundance of Cyclic AMP], in HEK293 Cells (PMID 26398720)
- anandamide inhibits the reaction [[the compound affects cAMP metabolic process] which results in increased abundance of Cyclic AMP], in Trophoblasts, Cell Line, Tumor, Intracellular Space (PMID 30610963)
- arachidonyl dopamine inhibits the reaction [3-(2-hydroxy-4-(1,1-dimethylheptyl)phenyl)-4-(3-hydroxypropyl)cyclohexanol inhibits the reaction [[the compound affects cAMP metabolic process] which results in increased abundance of Cyclic AMP]], in HEK293 Cells (PMID 26398720)
- arachidonyl dopamine promotes the reaction [[the compound affects cAMP metabolic process] which results in increased abundance of Cyclic AMP], in HEK293 Cells (PMID 26398720)
- Atrazine inhibits the reaction [[the compound affects cAMP metabolic process] which results in increased abundance of Cyclic AMP], in Cumulus Cells, Cells, Cultured (PMID 28859905)
- [CNR1 protein affects the susceptibility to the compound] which affects cAMP metabolic process, in CHO Cells (PMID 27527584)
- [[CNR1 protein affects the susceptibility to the compound] which affects cAMP metabolic process] which affects the abundance of Cyclic AMP, in CHO Cells (PMID 27527584)
- [CNR2 protein affects the susceptibility to the compound] which affects cAMP metabolic process, in HEK293 Cells (PMID 30504240)
- [CNR2 protein affects the susceptibility to the compound] which affects cAMP metabolic process, in CHO Cells (PMID 27527584)
- [[CNR2 protein affects the susceptibility to the compound] which affects cAMP metabolic process] which affects the abundance of Cyclic AMP, in CHO Cells (PMID 27527584)
- [[CNR2 protein affects the susceptibility to the compound] which affects cAMP metabolic process] which results in increased abundance of Cyclic AMP, in HEK293 Cells (PMID 30504240)
- the compound affects cAMP metabolic process, in Hep G2 Cells (PMID 25943029)
- the compound affects cAMP metabolic process, in Cumulus Cells, Cells, Cultured (PMID 28859905)
- the compound affects cAMP metabolic process, in Trophoblasts, Cell Line, Tumor (PMID 30610963)
- the compound affects cAMP metabolic process, in HEK293 Cells (PMID 26398720)
- the compound affects cAMP metabolic process, in Dermis, Fibroblasts, Cells, Cultured (PMID 39197814)
- the compound affects cAMP metabolic process, in Bronchi, Epithelial Cells, Cell Line, Transformed (PMID 39118833)
- [the compound affects cAMP metabolic process] which results in increased abundance of Cyclic AMP, in Hep G2 Cells (PMID 25943029)
- [the compound affects cAMP metabolic process] which results in increased abundance of Cyclic AMP, in Cumulus Cells, Cells, Cultured (PMID 28859905)
- [the compound affects cAMP metabolic process] which results in increased abundance of Cyclic AMP, in Trophoblasts, Cell Line, Tumor, Intracellular Space (PMID 30610963)
- [the compound affects cAMP metabolic process] which results in increased abundance of Cyclic AMP, in HEK293 Cells (PMID 26398720)
- [the compound affects cAMP metabolic process] which results in increased abundance of Cyclic AMP, in Dermis, Fibroblasts, Cells, Cultured (PMID 39197814)
- [the compound affects cAMP metabolic process] which results in increased abundance of Cyclic AMP, in Bronchi, Epithelial Cells, Cell Line, Transformed (PMID 39118833)
- the compound inhibits the reaction [Ethanol results in increased cAMP metabolic process], in Trophoblasts, Cell Line, Transformed (PMID 29802914)
- the compound inhibits the reaction [[Ethanol results in increased cAMP metabolic process] which results in decreased abundance of Cyclic AMP], in Trophoblasts, Cell Line, Transformed (PMID 29802914)
- Dronabinol affects the reaction [[[CNR1 protein affects the susceptibility to the compound] which affects cAMP metabolic process] which affects the abundance of Cyclic AMP], in CHO Cells (PMID 27527584)
- Dronabinol affects the reaction [[[CNR2 protein affects the susceptibility to the compound] which affects cAMP metabolic process] which affects the abundance of Cyclic AMP], in CHO Cells (PMID 27527584)
- N-(1-adamantyl)-1-pentylindazole-3-carboxamide affects the reaction [[[CNR1 protein affects the susceptibility to the compound] which affects cAMP metabolic process] which affects the abundance of Cyclic AMP], in CHO Cells (PMID 27527584)
- N-(1-adamantyl)-1-pentylindazole-3-carboxamide affects the reaction [[[CNR2 protein affects the susceptibility to the compound] which affects cAMP metabolic process] which affects the abundance of Cyclic AMP], in CHO Cells (PMID 27527584)
- N-(1-adamantyl)-1-pentylindazole-3-carboxamide analog affects the reaction [[[CNR1 protein affects the susceptibility to the compound] which affects cAMP metabolic process] which affects the abundance of Cyclic AMP], in CHO Cells (PMID 27527584)
- N-(1-adamantyl)-1-pentylindazole-3-carboxamide analog affects the reaction [[[CNR2 protein affects the susceptibility to the compound] which affects cAMP metabolic process] which affects the abundance of Cyclic AMP], in CHO Cells (PMID 27527584)
- Pertussis Toxin inhibits the reaction [3-(1,1-dimethyl-heptyl)-1-hydroxy-9-methoxy-benzo(c)chromen-6-one inhibits the reaction [[[CNR2 protein affects the susceptibility to the compound] which affects cAMP metabolic process] which results in increased abundance of Cyclic AMP]], in HEK293 Cells (PMID 30504240)
- Pertussis Toxin inhibits the reaction [3-(2-hydroxy-4-(1,1-dimethylheptyl)phenyl)-4-(3-hydroxypropyl)cyclohexanol inhibits the reaction [[[CNR2 protein affects the susceptibility to the compound] which affects cAMP metabolic process] which results in increased abundance of Cyclic AMP]], in HEK293 Cells (PMID 30504240)
- Rimonabant promotes the reaction [[the compound affects cAMP metabolic process] which results in increased abundance of Cyclic AMP], in HEK293 Cells (PMID 26398720)
- Roflumilast promotes the reaction [[the compound affects cAMP metabolic process] which results in increased abundance of Cyclic AMP], in Dermis, Fibroblasts, Cells, Cultured (PMID 39197814)
- Vehicle Emissions inhibits the reaction [[the compound affects cAMP metabolic process] which results in increased abundance of Cyclic AMP], in Bronchi, Epithelial Cells, Cell Line, Transformed (PMID 39118833)
- 27-hydroxycholesterol inhibits the reaction [the compound results in increased cell-cell fusion], in Placenta, Trophoblasts, Cell Line, Tumor (PMID 38180513)
- the compound results in increased cell-cell fusion, in Trophoblasts, Cell Line (PMID 31278978)
- the compound results in increased cell-cell fusion, in Placenta, Cell Line, Tumor (PMID 28786956)
- the compound results in increased cell-cell fusion, in Placenta, Chorion, Cell Line, Tumor (PMID 37385477)
- the compound results in increased cell-cell fusion, in Placenta, Trophoblasts, Cell Line, Tumor (PMID 38180513)
- [the compound results in increased cell-cell fusion] which results in increased expression of SLC3A2 mRNA, in Placenta, Cell Line, Tumor (PMID 28786956)
- [the compound results in increased cell-cell fusion] which results in increased expression of SLC7A5 mRNA, in Placenta, Cell Line, Tumor (PMID 28786956)
- [the compound results in increased cell-cell fusion] which results in increased expression of SLC7A5 protein, in Placenta, Cell Line, Tumor (PMID 28786956)
- [the compound results in increased cell-cell fusion] which results in increased expression of SLC7A8 mRNA, in Placenta, Cell Line, Tumor (PMID 28786956)
- CYP27A1 protein inhibits the reaction [the compound results in increased cell-cell fusion], in Placenta, Trophoblasts, Cell Line, Tumor (PMID 38180513)
- Valproic Acid inhibits the reaction [the compound results in increased cell-cell fusion], in Placenta, Chorion, Cell Line, Tumor (PMID 37385477)
- [the compound affects cellular response to X-ray] which results in decreased cell death, in Blood, Cell Line, Tumor (PMID 38042493)
- [[the compound results in increased syncytium formation] which results in increased susceptibility to S-(1,2-dichlorovinyl)cysteine] which results in increased cell death, in Trophoblasts, Cell Line, Tumor (PMID 36336211)
- the compound results in increased cell differentiation, in HT29 Cells (PMID 10413674)
- Cytochalasin D inhibits the reaction [the compound results in increased cell differentiation], in HT29 Cells (PMID 10413674)
- [the compound co-treated with 1-Methyl-3-isobutylxanthine] results in decreased cell population proliferation, in Synovial Membrane, Cells, Cultured (PMID 20131233)
- the compound inhibits the reaction [EGF protein results in increased cell population proliferation], in Kidney Glomerulus, Epithelial Cells, Cells, Cultured (PMID 1662063)
- the compound results in decreased cell population proliferation, in Pancreas, Cell Line, Tumor (PMID 11390017)
- the compound results in decreased cell population proliferation, in B-Lymphocytes, Cell Line, Tumor (PMID 7585986)
- the compound results in increased cell projection morphogenesis, in Epidermis, Melanocytes, Cells, Cultured (PMID 27226631)
- cobaltous chloride inhibits the reaction [Valproic Acid inhibits the reaction [[the compound affects cellular glucose homeostasis] which results in increased abundance of Glucose]], in Placenta, Cell Line, Tumor (PMID 38296531)
- cobaltous chloride inhibits the reaction [Valproic Acid inhibits the reaction [[[the compound affects cellular glucose homeostasis] which results in increased glucose import] which results in increased import of Glucose]], in Placenta, Cell Line, Tumor (PMID 38296531)
- the compound affects cellular glucose homeostasis, in Placenta, Cell Line, Tumor (PMID 38296531)
- [the compound affects cellular glucose homeostasis] which results in increased abundance of Glucose, in Placenta, Cell Line, Tumor (PMID 38296531)
- [the compound affects cellular glucose homeostasis] which results in increased glucose import, in Placenta, Cell Line, Tumor (PMID 38296531)
- [[the compound affects cellular glucose homeostasis] which results in increased glucose import] which results in increased import of Glucose, in Placenta, Cell Line, Tumor (PMID 38296531)
- Valproic Acid inhibits the reaction [[the compound affects cellular glucose homeostasis] which results in increased abundance of Glucose], in Placenta, Cell Line, Tumor (PMID 38296531)
- Valproic Acid inhibits the reaction [[[the compound affects cellular glucose homeostasis] which results in increased glucose import] which results in increased import of Glucose], in Placenta, Cell Line, Tumor (PMID 38296531)
- [cobaltous chloride co-treated with Valproic Acid co-treated with the compound] results in decreased cellular metabolic process, in Placenta, Cell Line, Tumor (PMID 38296531)
- the compound promotes the reaction [Erlotinib Hydrochloride results in decreased cellular metabolic process], in Pancreas, Cell Line, Tumor (PMID 30983542)
- the compound results in decreased cellular metabolic process, in Pancreas, Cell Line, Tumor (PMID 30983542)
- [[the compound results in increased syncytium formation] which results in increased susceptibility to S-(1,2-dichlorovinyl)cysteine] which results in decreased cellular metabolic process, in Trophoblasts, Cell Line, Tumor (PMID 36336211)
- [Valproic Acid co-treated with the compound] results in decreased cellular metabolic process, in Placenta, Cell Line, Tumor (PMID 38296531)
- Acetylcysteine inhibits the reaction [[the compound affects cellular response to X-ray] which results in increased abundance of Reactive Oxygen Species], in Blood, Cell Line, Tumor (PMID 38042493)
- the compound affects cellular response to X-ray, in Blood, Cell Line, Tumor (PMID 38042493)
- [the compound affects cellular response to X-ray] which results in increased abundance of Reactive Oxygen Species, in Blood, Cell Line, Tumor (PMID 38042493)
- the compound promotes the reaction [[Nimodipine results in increased activity of CFTR protein] which results in increased chloride transmembrane transport], in Thyroid Gland, Cell Line (PMID 33872679)
- 3-((3-trifluoromethyl)phenyl)-5-((3-carboxyphenyl)methylene)-2-thioxo-4-thiazolidinone inhibits the reaction [the compound promotes the reaction [Resveratrol results in increased chloride transport]], in Nose, Epithelial Cells (PMID 25946147)
- 3-((3-trifluoromethyl)phenyl)-5-((3-carboxyphenyl)methylene)-2-thioxo-4-thiazolidinone inhibits the reaction [the compound results in increased chloride transport], in Nose, Epithelial Cells (PMID 25946147)
- the compound promotes the reaction [Resveratrol results in increased chloride transport], in Nose, Epithelial Cells (PMID 25946147)
- the compound results in increased chloride transport, in Nose, Epithelial Cells (PMID 25946147)
- Oxygen deficiency affects the reaction [3-((3-trifluoromethyl)phenyl)-5-((3-carboxyphenyl)methylene)-2-thioxo-4-thiazolidinone inhibits the reaction [the compound results in increased chloride transport]], in Nose, Epithelial Cells (PMID 25946147)
- Oxygen deficiency inhibits the reaction [the compound results in increased chloride transport], in Nose, Epithelial Cells (PMID 25946147)
- the compound results in increased chorionic trophoblast cell differentiation, in Placenta, Cell Line, Tumor (PMID 38296531)
- [EGF protein co-treated with the compound] results in increased chorionic trophoblast cell differentiation, in Placenta, Cell Line, Tumor (PMID 32092105)
- the compound results in increased corticosteroid hormone secretion, in Adrenal Cortex, Cell Line, Tumor (PMID 31557376)
- [the compound results in increased corticosteroid hormone secretion] which results in increased secretion of Cortisone, in Adrenal Cortex, Cell Line, Tumor (PMID 31557376)
- triptolide inhibits the reaction [the compound results in increased corticosteroid hormone secretion], in Adrenal Cortex, Cell Line, Tumor (PMID 31557376)
- triptolide inhibits the reaction [[the compound results in increased corticosteroid hormone secretion] which results in increased secretion of Cortisone], in Adrenal Cortex, Cell Line, Tumor (PMID 31557376)
- the compound results in increased corticosterone secretion, in Adrenal Cortex, Cell Line, Tumor (PMID 31557376)
- triptolide inhibits the reaction [the compound results in increased corticosterone secretion], in Adrenal Cortex, Cell Line, Tumor (PMID 31557376)
- the compound results in increased cortisol secretion, in Adrenal Cortex, Cell Line, Tumor (PMID 31557376)
- triptolide inhibits the reaction [the compound results in increased cortisol secretion], in Adrenal Cortex, Cell Line, Tumor (PMID 31557376)
- [[the compound results in increased syncytium formation] which results in increased susceptibility to S-(1,2-dichlorovinyl)cysteine] which results in increased cysteine-type endopeptidase activity involved in apoptotic process, in Trophoblasts, Cell Line, Tumor (PMID 36336211)
- Cannabidiol inhibits the reaction [[Medroxyprogesterone Acetate co-treated with Estradiol co-treated with the compound] results in increased decidualization], in Endometrium, Stromal Cells, Cells (PMID 31154070)
- Cannabinol inhibits the reaction [[Medroxyprogesterone Acetate co-treated with Estradiol co-treated with the compound] results in increased decidualization], in Endometrium, Stromal Cells, Cells (PMID 31154070)
- Dronabinol inhibits the reaction [[Medroxyprogesterone Acetate co-treated with Estradiol co-treated with the compound] results in increased decidualization], in Endometrium, Stromal Cells, Cells (PMID 31154070)
- [Medroxyprogesterone Acetate co-treated with Estradiol co-treated with the compound] results in increased decidualization, in Endometrium, Stromal Cells, Cells (PMID 31154070)
- the compound results in increased estradiol secretion, in Adrenal Cortex, Cell Line, Tumor (PMID 31557376)
- triptolide promotes the reaction [the compound results in increased estradiol secretion], in Adrenal Cortex, Cell Line, Tumor (PMID 31557376)
- the compound affects estrogen metabolic process, in Adrenal Cortex, Cell Line, Tumor (PMID 37551828)
- [the compound affects estrogen metabolic process] which results in increased abundance of Estradiol, in Adrenal Cortex, Cell Line, Tumor (PMID 37551828)
- the compound affects folic acid transport, in Retina, Cell Line, Tumor (PMID 18207340)
- [the compound affects folic acid transport] which results in decreased uptake of Folic Acid, in Retina, Cell Line, Tumor (PMID 18207340)
- cobaltous chloride inhibits the reaction [Valproic Acid inhibits the reaction [[the compound results in increased glucose import] which results in increased abundance of Glucose]], in Placenta, Cell Line, Tumor (PMID 38296531)
- the compound results in increased glucose import, in Placenta, Cell Line, Tumor (PMID 38296531)
- [the compound results in increased glucose import] which results in increased abundance of Glucose, in Placenta, Cell Line, Tumor (PMID 38296531)

Compound: Colforsin (MeSH D005576)
